Curated chemical-gene interactions, Comparative Toxicogenomics Database
Organism: Homo sapiens

The compound results in decreased phosphorylation of protein:
- AKT1, GSK3A, GSK3B, MAP2K1, MAP2K2, MAPK1, MAPK3, RB1, RPS6KB1 (PMID 14647418)

The compound results in decreased expression of protein:
- AKT1, CCND1, RAF1 (PMID 14647418)

The compound results in increased phosphorylation of protein:
- JUN, MAPK14, MAPK8 (PMID 14647418)

The compound affects the cleavage of protein:
- MAP2K1, MAP2K2, RB1 (PMID 14647418)

The compound results in increased secretion of protein:
- AIFM1 (PMID 14647418)

The compound affects the localization of protein:
- CYCS (PMID 14647418)

The compound results in increased degradation of protein:
- PARP1 (PMID 14647418)

Interactions in context:
- the compound promotes the reaction [Arsenic Trioxide results in decreased phosphorylation of AKT1 protein] (PMID 32305283)
- the compound results in increased cleavage of and results in increased activity of CASP3 protein (PMID 14647418)
- the compound results in increased cleavage of and results in increased activity of CASP8 protein (PMID 14647418)
- the compound results in increased cleavage of and results in increased activity of CASP9 protein (PMID 14647418)
- the compound promotes the reaction [Arsenic Trioxide results in decreased expression of MCL1 protein] (PMID 32305283)

Effects on cell and tissue processes:
- the compound results in decreased cellular metabolic process, in K562 Cells (PMID 32305283)

Compound: NSC 680410 (MeSH C404397)
